phosphatidylcholine biosynthesis pathway

Organism: Homo sapiens
Source: BioCarta (as imported by the Pathway Interaction Database) pcsynthesispathway

Steps (the source gives no order; links and order are inferred where one step's product is used by another):

Step 1.
Equation: choline + atp => phosphocholine + adp
Enzyme or catalyst: choline phosphokinase (CHKA)
Followed by: step 2

Step 2.
Equation: phosphocholine + ctp => CDP-choline
Enzyme or catalyst: cytidine diphosphocholine pyrophosphorylase (PCYT1A)
Followed by: step 3

Step 3.
Equation: CDP-choline + DAG => 1,2-diacyl-sn-glycero-3-phosphocholine + cmp
Enzyme or catalyst: CEPT1

Members (3): CEPT1, CHKA, PCYT1A